Organism: Bos taurus
Type: enzyme
General function: Involved in calcium ion binding

Associated metabolites
Calcium

Protein: CDH17 protein (gene CDH17, UniProt A6H7H6, BMDBP02748)